MNXR193796: reaction in the MetaNetX namespace

Reaction: dTDP-beta-L-rhamnose (MNXM1106112) + beta-L-Rha-(1->4)-alpha-D-GlcNAc-PP-Und (MNXM1132840) = alpha-L-Rha-(1->3)-beta-L-Rha-(1->4)-alpha-D-GlcNAc-PP-Und (MNXM1132841) + dTDP (MNXM152) + H(+) (MNXM1)
Mass and charge balanced.
Compounds:
- dTDP-beta-L-rhamnose (MNXM1106112; chebi:57510), C16H24N2O15P2, charge -2, SMILES CC1=CN([C@H]2C[C@H](O)[C@@H](COP(=O)([O-])OP(=O)([O-])O[C@H]3O[C@@H](C)[C@H](O)[C@@H](O)[C@H]3O)O2)C(=O)NC1=O
- beta-L-Rha-(1->4)-alpha-D-GlcNAc-PP-Und (MNXM1132840; metacycM:CPD-24288), C69H113NO16P2, charge -2, SMILES CC(=O)N[C@H]1[C@@H](OP(=O)([O-])OP(=O)([O-])OC/C=C(/C)CC/C=C(/C)CC/C=C(/C)CC/C=C(/C)CC/C=C(/C)CC/C=C(/C)CC/C=C(/C)CC/C=C(/C)CC/C=C(\C)CC/C=C(\C)CCC=C(C)C)O[C@H](CO)[C@@H](O[C@H]2O[C@@H](C)[C@H](O)[C@@H](O)[C@H]2O)[C@@H]1O
- alpha-L-Rha-(1->3)-beta-L-Rha-(1->4)-alpha-D-GlcNAc-PP-Und (MNXM1132841; metacycM:CPD-24289), C75H123NO20P2, charge -2, SMILES CC(=O)N[C@H]1[C@@H](OP(=O)([O-])OP(=O)([O-])OC/C=C(/C)CC/C=C(/C)CC/C=C(/C)CC/C=C(/C)CC/C=C(/C)CC/C=C(/C)CC/C=C(/C)CC/C=C(/C)CC/C=C(\C)CC/C=C(\C)CCC=C(C)C)O[C@H](CO)[C@@H](O[C@H]2O[C@@H](C)[C@H](O)[C@@H](O[C@@H]3O[C@@H](C)[C@H](O)[C@@H](O)[C@H]3O)[C@H]2O)[C@@H]1O
- dTDP (MNXM152; chebi:58369), C10H13N2O11P2, charge -3, SMILES CC1=CN([C@H]2C[C@H](O)[C@@H](COP(=O)([O-])OP(=O)([O-])[O-])O2)C(=O)NC1=O
- H(+) (MNXM1; mnx:PROTON), H, charge 1, SMILES [H+]
EC numbers: 2.4.1

The same reaction in each source database:
- MetaCyc RXN-22288: dTDP-beta-L-rhamnose + beta-L-Rha-(1->4)-alpha-D-GlcNAc-PP-Und => alpha-L-Rha-(1->3)-beta-L-Rha-(1->4)-alpha-D-GlcNAc-PP-Und + dTDP + H+
